# References for The Avian Reovirus p10 Viroporin/Glutamine Dumper 1 (p10 Viroporin/GDU1) Family (TC 1.A.41)

Bodelón, G., L. Labrada, J. Martínez-Costas, and J. Benavente. (2002). Modification of late membrane permeability in avian reovirus-infected cells. J. Biol. Chem. 277: 17789-17796.
Cheng, L.T., R.K. Plemper, and R.W. Compans. (2005). Atypical fusion peptide of Nelson Bay virus fusion-associated small transmembrane protein. J. Virol. 79: 1853-1860.
Fung, T.S., J. Torres, and D.X. Liu. (2015). The Emerging Roles of Viroporins in ER Stress Response and Autophagy Induction during Virus Infection. Viruses 7: 2834-2857.
Largo, E., C. Verdiá-Báguena, V.M. Aguilella, J.L. Nieva, and A. Alcaraz. (2016). Ion channel activity of the CSFV p7 viroporin in surrogates of the ER lipid bilayer. Biochim. Biophys. Acta. 1858: 30-37.
Martinez-Gil, L. and I. Mingarro. (2015). Viroporins, Examples of the Two-Stage Membrane Protein Folding Model. Viruses 7: 3462-3482.
Nieto-Torres, J.L., C. Verdiá-Báguena, C. Castaño-Rodriguez, V.M. Aguilella, and L. Enjuanes. (2015). Relevance of Viroporin Ion Channel Activity on Viral Replication and Pathogenesis. Viruses 7: 3552-3573.
Pratelli, R., L.M. Voll, R.J. Horst, W.B. Frommer, and G. Pilot. (2010). Stimulation of nonselective amino acid export by glutamine dumper proteins. Plant Physiol. 152: 762-773.
Sze, C.W. and Y.J. Tan. (2015). Viral Membrane Channels: Role and Function in the Virus Life Cycle. Viruses 7: 3261-3284.
Yousefbeigi, S. and F. Marsusi. (2025). Advanced Computational Approaches to Evaluate the Potential of New-Generation Adamantane-Based Drugs as Viroporin Inhibitors: A Case Study on SARS-CoV-2. J Phys Chem B 129: 8127-8143.
Yu, S., R. Pratelli, C. Denbow, and G. Pilot. (2015). Suppressor mutations in the Glutamine Dumper1 protein dissociate disturbance in amino acid transport from other characteristics of the Gdu1D phenotype. Front Plant Sci 6: 593.